Reaction: H(+) + acetamide + hydroxylamine = NH4(+) + acetohydroxamic acid
Mass and charge balanced.

The same reaction in each source database:
- SABIO-RK: Hydroxylamine + Acetamide = NH3 + Acetohydroxamic acid

Names: amidase
EC numbers: 3.5.1.4 (amidase)
Source identifiers: SABIO-RK 10151
MetaNetX MNXR129482
